Organism: Bifidobacterium angulatum DSM 20098
Source: RegPrecise 3
Regulator type: Transcription factor
Regulation mode: repressor
Size: 2 genes in 1 operons
Method: comparative genomics reconstruction; positions are relative to the first gene's start codon

Regulated operons:
Operon nrdD-nrdG
  Sites: ACACTAGCCCTAGTGT at -129 (score 4); GAACTATATGTAGGGG at -98 (score 4.5)
  nrdD (BIFANG_00874): Ribonucleotide reductase of class III (anaerobic), large subunit (EC 1.17.4.2)
  nrdG (BIFANG_00875): Ribonucleotide reductase of class III (anaerobic), activating protein (EC 1.97.1.4)

Regulon: NrdR regulon
Biological process: Deoxyribonucleotide biosynthesis
Effector: Deoxyribonucleotides
Regulator family: NrdR
Regulator locus tag: BIFANG_00992
Regulog: NrdR - Bifidobacteriaceae
